A KEGG ortholog group

Pathways
Homologous recombination (map03440)

Functional classification
KEGG Orthology (KO) > Brite Hierarchies > Protein families: genetic information processing > DNA replication proteins
KEGG Orthology (KO) > Brite Hierarchies > Protein families: genetic information processing > DNA repair and recombination proteins
DNA replication proteins > Eukaryotic type > DNA Replication Initiation Factors > Other initiation factors
DNA repair and recombination proteins > Eukaryotic type > DSBR (double strand breaks repair) > HR (homologous recombination) > BRCA1-B complex

Name of this ortholog: topoisomerase (DNA) II binding protein 1
KEGG ortholog K10728
Symbol: TOPBP1

Genes in model organisms
Homo sapiens (human): TOPBP1
Mus musculus (house mouse): Topbp1
Drosophila melanogaster (fruit fly): mus101
Caenorhabditis elegans (nematode): mus-101
Arabidopsis thaliana (thale cress): MEI1, AT4G02110
Rattus norvegicus (rat): Topbp1
Danio rerio (zebrafish): topbp1
Oryza sativa japonica (Japanese rice): 4332589, 4344363, 4349978

References
Jeon Y et al. Human TopBP1 participates in cyclin E/CDK2 activation and preinitiation complex assembly during G1/S transition. J Biol Chem 282:14882-90 (2007) doi:10.1074/jbc.M609116200
Yamane K and Tsuruo T. Conserved BRCT regions of TopBP1 and of the tumor suppressor BRCA1 bind strand breaks and termini of DNA. Oncogene 18:5194-203 (1999) doi:10.1038/sj.onc.1202922
